MNXR96654: Cyclopropane fatty acid synthase (Phosphatidylethanolamine, n-C18:0)

Reaction: 2 S-adenosyl-L-homocysteine (MNXM1102167) + 3 H(+) (MNXM1) + Cyclopropane phosphatidylethanolamine (dioctadec-11,12-cyclo-anoyl, n-C18:0 cyclo) (MNXM736947) = 2 S-adenosyl-L-methionine (MNXM1363767) + Phosphatidylethanolamine (dioctadec-11-enoyl, n-C18:1) (MNXM2150)
Mass and charge balanced.
Compounds:
- S-adenosyl-L-homocysteine (MNXM1102167; chebi:57856), C14H20N6O5S, charge 0, SMILES NC1=NC=NC2=C1N=CN2[C@@H]1O[C@H](CSCC[C@H]([NH3+])C(=O)[O-])[C@@H](O)[C@H]1O
- H(+) (MNXM1; mnx:PROTON), H, charge 1, SMILES [H+]
- Cyclopropane phosphatidylethanolamine (dioctadec-11,12-cyclo-anoyl, n-C18:0 cyclo) (MNXM736947; biggM:cpe180), C43H81NO8P, charge -1, SMILES CCCCCCC1CC1CCCCCCCCCC(=O)N(CCOP(=O)([O-])OCC(O)CO)C(=O)CCCCCCCCCC1CC1CCCCCC
- S-adenosyl-L-methionine (MNXM1363767; chebi:59789), C15H23N6O5S, charge 1, SMILES C[S+](CC[C@H]([NH3+])C(=O)[O-])C[C@H]1O[C@@H](N2C=NC3=C2N=CN=C3N)[C@H](O)[C@@H]1O
- Phosphatidylethanolamine (dioctadec-11-enoyl, n-C18:1) (MNXM2150; biggM:pe181), C41H78NO8P, charge 0, SMILES CCCCCCC=CCCCCCCCCCC(=O)OCC(COP(=O)([O-])OCC[NH3+])OC(=O)CCCCCCCCCC=CCCCCCC
EC numbers: 2.1.1.79 (cyclopropane-fatty-acyl-phospholipid synthase)

The same reaction in each source database:
- BiGG CFAS180E (Cyclopropane fatty acid synthase (Phosphatidylethanolamine, n-C18:0)): 2 S-Adenosyl-L-homocysteine + Cyclopropane phosphatidylethanolamine (dioctadec-11,12-cyclo-anoyl, n-C18:0 cyclo) + 2 H+ = 2 S-Adenosyl-L-methionine + Phosphatidylethanolamine (dioctadec-11-enoyl, n-C18:1)
